Target: baculoviral IAP repeat containing 5
Class: protein
Family: Inhibitors of apoptosis (IAP) protein family
Genes: human BIRC5; mouse Birc5; rat Birc5

Ligands:
compound III [PMID: 24080463] (inhibitor, inhibition; pIC50 4.6; human; PMID 24080463)